Pathway figure: Expression Profiles of HOXC6 Predict the Survival of Glioblastoma Patients and Correlate with Cell Cycle
Paper: Expression Profiles of HOXC6 Predict the Survival of Glioblastoma Patients and Correlate with Cell Cycle. Zhen-Hang Li, et al. J Oncol. 2022;2022:8656865. PMC9007636, F4
Possible Homo sapiens genes, matched automatically to the figure's text: GCK, CPD, COMP, ERAS, AN, NES, HOXC6, MALL

Caption: GO cellular component analysis and KEGG pathway enrichment analysis. (a) Merged top 5 GO terms enriched either in DEGs or genes highly correlated with HOXC6. (b) Merged top 5 KEGG pathways enriched either in DEGs or genes highly correlated with HOXC6. (c) Yellow circles represent the top 5 GO cellular components enriched in genes highly correlated with HOXC6, whereas brown circles represent the enriched genes. (d) KEGG pathway analysis based on genes highly correlated with HOXC6. Colored rectangles represent the highly correlated genes, and the color bar indicates the log2-fold change of genes between the high-expression group and the low-expression group of HOXC6. GSEA and heat map represents GSEA results. (e) GSEA was performed in patients sorted by HOXC6 expression value. Above: biological process, genes associated with positive regulation of cell cycle process, cell cycle, and mitotic cell cycle are enriched in patients with high levels of HOXC6 expression; center: cellular component, genes associated with spindle midzone, condensed nuclear chromosome, and condensed chromosome are enriched in patients with high levels of HOXC6 expression; below: KEGG pathway, genes associated with cell cycle, mismatch repair, and proteasome pathways are enriched in patients with high levels of HOXC6 expression. The horizontal bar in graded color from red to blue represents the rank ordering of patients based on decreasing levels of HOXC6 expression. Vertical black lines represent the projection of individual genes constituting relevant gene sets. (f) Heat map showing enriched genes from the GSEA gene sets of in combination with the HOXC6 expression value. DEG: differentially expressed gene; COR: highly correlated gene.
